Relations between molecules in a Homo sapiens pathway from KEGG.
These relations were computed from reaction records, so a cited paper may support only one of the underlying steps.

ACAA1 catalyses a step that precedes the step catalysed by ACOT2 [PMID 1679347, 10092594, 10944470]; ACOT4 [PMID 1679347, 7487879, 7649996, 7775433, 7923814, 8188243 and 26 more]; ACSL4 [PMID 7649996, 7775433, 7923814, 8584017, 9568246, 9784915 and 11 more]; BAAT [PMID 1679347, 7487879, 7649996, 7775433, 7923814, 8188243 and 24 more]; ELOVL6, HADHA, PPT1.
ACOT2 catalyses a step that precedes the step catalysed by ACAA1 [PMID 1679347, 3597357, 3821403, 4062874, 6766863, 7487879 and 34 more]; ACOX3 [PMID 1679347, 7487879, 8188243, 10092594, 10944470, 11591435 and 2 more]; ACSL4 [PMID 9153233, 9784915, 10092594, 10479480, 10578051, 10675551 and 10 more]; BAAT [PMID 9153233, 10092594, 10578051, 10817395, 10884298, 10944470 and 6 more]; ELOVL6.
ACOT4 catalyses a step that precedes the step catalysed by ACAA1 [PMID 1679347, 3821403, 6766863, 7487879, 7649996, 7775433 and 41 more]; ACOT2, ELOVL6, FADS2, PPT1; ACSL4 [PMID 9153233, 9784915, 10092594, 10479480, 10578051, 10675551 and 12 more]; BAAT [PMID 9153233, 10092594, 10578051, 10817395, 10884298, 10944470 and 8 more].
ACOX3 catalyses a step that precedes the step catalysed by ACOT2, HADHA, PPT1; ACSL4 [PMID 1047780, 8973539, 9784915, 10407780, 10479480, 10675551 and 3 more]; BAAT [PMID 1679347, 7487879, 8188243, 11013297, 11591435, 12814641 and 1 more].
ACSL4 catalyses a step that precedes the step catalysed by ACAA1 [PMID 1679347, 3821403, 7487879, 7649996, 7775433, 7876265 and 31 more]; ACOT2 [PMID 9153233, 9784915, 10092594, 10479480, 10578051, 10675551 and 8 more]; ACOX3 [PMID 1047780, 1679347, 7487879, 7649996, 8188243, 8973539 and 16 more]; BAAT [PMID 9153233, 9784915, 10092594, 10479480, 10578051, 10675551 and 13 more]; ELOVL6 [PMID 19505953, 20937905, 21959040, 28193492]; PPT1.
BAAT catalyses a step that precedes the step catalysed by ACAA1 [PMID 1679347, 3821403, 6766863, 7487879, 7649996, 7775433 and 43 more]; ACOT2, ELOVL6, PPT1; ACOX3 [PMID 1679347, 7487879, 8188243, 9153233, 10092594, 10578051 and 13 more]; ACSL4 [PMID 2037576, 8034703, 9153233, 9784915, 10092594, 10479480 and 21 more].
ELOVL2 catalyses a step that precedes the step catalysed by ELOVL6, OXSM; HSD17B12 [PMID 12371743, 12482854].
ELOVL6 catalyses a step that precedes the step catalysed by ACAA1 [PMID 6766863, 11330072, 11567032]; ACOT2, BAAT, ELOVL2, OXSM, PPT1; ACSL4 [PMID 11889465, 12525535, 18003621, 19505953, 20937905, 21959040 and 1 more]; HSD17B12 [PMID 8075637, 11567032, 12482854, 19505953, 20937905, 21959040].
FADS2 catalyses a step that precedes the step catalysed by ACOT4, SCD5.
HACD1 catalyses a step that precedes the step catalysed by HSD17B12, TECR.
HADHA catalyses a step that precedes the step catalysed by ACAA1 [PMID 6766863, 11330072]; ACOX3.
HSD17B12 catalyses a step that precedes the step catalysed by ELOVL2, ELOVL6, HACD1, OXSM.
OXSM catalyses a step that precedes the step catalysed by ELOVL2, ELOVL6, HSD17B12.
PPT1 catalyses a step that precedes the step catalysed by ACAA1, ACOX3, ACSL4, BAAT, ELOVL6.
SCD5 catalyses a step that precedes the step catalysed by ACOT4 [PMID 16940157]; FADS2, TECR.
TECR catalyses a step that precedes the step catalysed by HACD1; SCD5 [PMID 7909540, 10229681, 12482854, 15610069, 15907797].
Each of alpha-Linolenoyl-CoA, gamma-linolenoyl-CoA is consumed under control of ACOT4, FADS2.
Each of acceptor, hydrogen donor is consumed under control of FADS2, SCD5.
coenzyme A is consumed under control of ACAA1, ACOT2, ACSL4, BAAT, ELOVL6, PPT1.
Each of acetyl-CoA, (4Z,7Z,10Z,13Z,16Z)-docosapentaenoyl-CoA is consumed under control of ACAA1.
Each of arachidonoyl-CoA, all-cis-icosa-8,11,14-trienoyl-CoA, (5Z,8Z,11Z,14Z,17Z)-icosapentaenoyl-CoA is consumed under control of ACOT4.
palmitoyl-CoA is consumed under control of ACOT2, ACSL4, BAAT, ELOVL2, ELOVL6, OXSM, PPT1.
icosanoyl-CoA is consumed under control of BAAT [PMID 9153233, 10092594, 10578051, 16103133, 16940157].
linoleoyl-CoA is consumed under control of ACOT4; FADS2 [PMID 8386433, 11988075, 12562861, 12713571].
malonyl-CoA is consumed under control of ELOVL6.
oleoyl-CoA is consumed under control of ACOT4, SCD5.
stearoyl-CoA is consumed under control of BAAT, SCD5, TECR.
hexadecanoic acid is consumed under control of ACOT2, BAAT, PPT1; ACSL4 [PMID 28193492].
FAD is consumed under control of ACOX3 [PMID 1047780, 8973539, 10407780, 11135616, 11356167].
ferrocytochrome b5 is consumed under control of SCD5 [PMID 7909540, 10229681, 15610069, 15907797].
Each of carboxyacetyl-[acyl-carrier protein], holo-[acyl-carrier protein], palmitoyl-[acyl-carrier protein] is consumed under control of ELOVL2, ELOVL6, OXSM.
ferricytochrome b5 is consumed under control of SCD5.
trans-2-octadecenoyl-CoA is consumed under control of HACD1; TECR [PMID 12482854].
3-oxooctadecanoyl-CoA is consumed under control of ELOVL6, HSD17B12.
Each of 3-hydroxyoctadecanoyl-CoA, 3-Hydroxyoctadecanoyl-[acp] is consumed under control of HACD1, HSD17B12.
Each of (6Z,9Z,12Z,15Z,18Z,21Z)-tetracosahexaenoyl-CoA, (6Z,9Z,12Z,15Z,18Z)-tetracosapentaenoyl-CoA is consumed under control of ACOX3.
(6Z,9Z,12Z,15Z)-octadecatetraenoyl-CoA is consumed under control of FADS2.
Each of (6Z,9Z,12Z,15Z,18Z,21Z)-3-hydroxytetracosahexaenoyl-CoA, (6Z,9Z,12Z,15Z,18Z)-3-Hydroxytetracosapenta-6,9,12,15,18-enoyl-CoA is consumed under control of HADHA.
(6Z,9Z,12Z,15Z,18Z,21Z)-3-oxotetracosahexaenoyl-CoA is consumed under control of ACAA1 [PMID 8656081, 11734571]; HADHA.
(4Z,7Z,10Z,13Z,16Z,19Z)-docosahexaenoyl-CoA is consumed under control of ACAA1, ACOT4.
3-Oxostearoyl-[acp] is consumed under control of ELOVL2, ELOVL6, HSD17B12, OXSM.
(2E)-Octadecenoyl-[acp] is consumed under control of HACD1, TECR.
Each of (2E,6Z,9Z,12Z,15Z,18Z,21Z)-Tetracosahepta-2,6,9,12,15,18,21-enoyl-CoA, (2E,6Z,9Z,12Z,15Z,18Z)-Tetracosahexa-2,6,9,12,15,18-enoyl-CoA is consumed under control of ACOX3, HADHA.
(6Z,9Z,12Z,15Z,18Z)-3-Oxotetracosapenta-6,9,12,15,18-enoyl-CoA is consumed under control of ACAA1, HADHA.
alpha-Linolenoyl-CoA is used to produce (6Z,9Z,12Z,15Z)-octadecatetraenoyl-CoA, acceptor, alpha-linolenic acid, coenzyme A.
acceptor is used to produce alpha-Linolenoyl-CoA, linoleoyl-CoA, stearoyl-CoA; hydrogen donor [PMID 423207, 1976062, 8301571, 14004224, 14257634, 15734728].
coenzyme A is used to produce (4Z,7Z,10Z,13Z,16Z)-docosapentaenoyl-CoA, (4Z,7Z,10Z,13Z,16Z,19Z)-docosahexaenoyl-CoA, acetyl-CoA, malonyl-CoA, palmitoyl-CoA.
acetyl-CoA is used to produce (6Z,9Z,12Z,15Z,18Z)-3-Oxotetracosapenta-6,9,12,15,18-enoyl-CoA, (6Z,9Z,12Z,15Z,18Z,21Z)-3-oxotetracosahexaenoyl-CoA, coenzyme A.
gamma-linolenoyl-CoA is used to produce coenzyme A, gamma-linolenic acid, hydrogen donor, linoleoyl-CoA.
arachidonoyl-CoA is used to produce arachidonic acid, coenzyme A.
palmitoyl-CoA is used to produce 3-Oxostearoyl-[acp], 3-oxooctadecanoyl-CoA, coenzyme A, hexadecanoic acid, holo-[acyl-carrier protein].
icosanoyl-CoA is used to produce coenzyme A, icosanoic acid.
linoleoyl-CoA is used to produce acceptor, coenzyme A, linoleic acid; gamma-linolenoyl-CoA [PMID 8386433, 11988075, 12562861, 12713571].
malonyl-CoA is used to produce 3-oxooctadecanoyl-CoA, coenzyme A.
oleoyl-CoA is used to produce coenzyme A, ferrocytochrome b5, hydrogen donor, oleic acid, stearoyl-CoA.
stearoyl-CoA is used to produce (2E)-Octadecenoyl-[acp], acceptor, coenzyme A, ferricytochrome b5, octadecanoic acid, oleoyl-CoA, trans-2-octadecenoyl-CoA.
hexadecanoic acid is used to produce palmitoyl-CoA.
FAD is used to produce (2E,6Z,9Z,12Z,15Z,18Z)-Tetracosahexa-2,6,9,12,15,18-enoyl-CoA, (2E,6Z,9Z,12Z,15Z,18Z,21Z)-Tetracosahepta-2,6,9,12,15,18,21-enoyl-CoA.
ferrocytochrome b5 is used to produce oleoyl-CoA [PMID 7909540, 10229681, 15610069, 15907797]; ferricytochrome b5 [PMID 2500149, 6841358, 7294831, 7909540, 8143727, 10229681 and 4 more].
carboxyacetyl-[acyl-carrier protein] is used to produce holo-[acyl-carrier protein] [PMID 4452359, 6137188, 7567999, 7834997, 8962082, 11750882 and 3 more]; 3-Oxostearoyl-[acp] [PMID 4452359, 6137188, 7567999, 7834997, 8962082, 11750882].
hydrogen donor is used to produce acceptor [PMID 3107223, 3931955, 6406469, 9378846, 10027795, 11050152 and 4 more]; (6Z,9Z,12Z,15Z)-octadecatetraenoyl-CoA, gamma-linolenoyl-CoA, oleoyl-CoA.
ferricytochrome b5 is used to produce stearoyl-CoA; ferrocytochrome b5 [PMID 2500149, 6841358, 7294831, 8143727, 15907797, 17530838 and 1 more].
holo-[acyl-carrier protein] is used to produce palmitoyl-CoA; carboxyacetyl-[acyl-carrier protein] [PMID 4452359, 6137188, 7567999, 7834997, 8962082, 11750882 and 3 more]; palmitoyl-[acyl-carrier protein] [PMID 4452359, 6137188, 7567999, 7834997, 8962082, 9159116 and 1 more].
all-cis-icosa-8,11,14-trienoyl-CoA is used to produce coenzyme A; all-cis-icosa-8,11,14-trienoic acid [PMID 15292367].
trans-2-octadecenoyl-CoA is used to produce stearoyl-CoA; 3-hydroxyoctadecanoyl-CoA [PMID 10479480].
3-oxooctadecanoyl-CoA is used to produce malonyl-CoA, palmitoyl-CoA; 3-hydroxyoctadecanoyl-CoA [PMID 10479480].
3-hydroxyoctadecanoyl-CoA is used to produce 3-oxooctadecanoyl-CoA, trans-2-octadecenoyl-CoA [PMID 10479480].
palmitoyl-[acyl-carrier protein] is used to produce holo-[acyl-carrier protein] [PMID 4452359, 6137188, 7567999, 7834997, 8962082, 9159116 and 1 more]; 3-Oxostearoyl-[acp] [PMID 4452359, 6137188, 7567999, 7834997, 8962082, 11750882].
(5Z,8Z,11Z,14Z,17Z)-icosapentaenoyl-CoA is used to produce all-cis-5,8,11,14,17-icosapentaenoic acid, coenzyme A.
(6Z,9Z,12Z,15Z,18Z,21Z)-tetracosahexaenoyl-CoA is used to produce (2E,6Z,9Z,12Z,15Z,18Z,21Z)-Tetracosahepta-2,6,9,12,15,18,21-enoyl-CoA.
(6Z,9Z,12Z,15Z)-octadecatetraenoyl-CoA is used to produce alpha-Linolenoyl-CoA, hydrogen donor.
(6Z,9Z,12Z,15Z,18Z)-tetracosapentaenoyl-CoA is used to produce (2E,6Z,9Z,12Z,15Z,18Z)-Tetracosahexa-2,6,9,12,15,18-enoyl-CoA.
(6Z,9Z,12Z,15Z,18Z,21Z)-3-hydroxytetracosahexaenoyl-CoA is used to produce (6Z,9Z,12Z,15Z,18Z,21Z)-3-oxotetracosahexaenoyl-CoA [PMID 8656081, 9089413, 11734571]; (2E,6Z,9Z,12Z,15Z,18Z,21Z)-Tetracosahepta-2,6,9,12,15,18,21-enoyl-CoA.
(6Z,9Z,12Z,15Z,18Z,21Z)-3-oxotetracosahexaenoyl-CoA is used to produce (6Z,9Z,12Z,15Z,18Z,21Z)-3-hydroxytetracosahexaenoyl-CoA, acetyl-CoA; (4Z,7Z,10Z,13Z,16Z,19Z)-docosahexaenoyl-CoA [PMID 8656081, 11734571].
(4Z,7Z,10Z,13Z,16Z,19Z)-docosahexaenoyl-CoA is used to produce (6Z,9Z,12Z,15Z,18Z,21Z)-3-oxotetracosahexaenoyl-CoA, all-cis-docosa-4,7,10,13,16,19-hexaenoic acid, coenzyme A.
(4Z,7Z,10Z,13Z,16Z)-docosapentaenoyl-CoA is used to produce (6Z,9Z,12Z,15Z,18Z)-3-Oxotetracosapenta-6,9,12,15,18-enoyl-CoA, coenzyme A.
3-Oxostearoyl-[acp] is used to produce palmitoyl-CoA; 3-Hydroxyoctadecanoyl-[acp], carboxyacetyl-[acyl-carrier protein], palmitoyl-[acyl-carrier protein] [PMID 4452359, 6137188, 7567999, 7834997, 8962082, 11750882].
3-Hydroxyoctadecanoyl-[acp] is used to produce 3-Oxostearoyl-[acp] [PMID 4452359, 6137188, 7567999, 7834997, 8962082, 11750882]; (2E)-Octadecenoyl-[acp] [PMID 7567999].
(2E)-Octadecenoyl-[acp] is used to produce stearoyl-CoA; 3-Hydroxyoctadecanoyl-[acp] [PMID 7567999].
(2E,6Z,9Z,12Z,15Z,18Z,21Z)-Tetracosahepta-2,6,9,12,15,18,21-enoyl-CoA is used to produce (6Z,9Z,12Z,15Z,18Z,21Z)-3-hydroxytetracosahexaenoyl-CoA, (6Z,9Z,12Z,15Z,18Z,21Z)-tetracosahexaenoyl-CoA, FAD.
(2E,6Z,9Z,12Z,15Z,18Z)-Tetracosahexa-2,6,9,12,15,18-enoyl-CoA is used to produce (6Z,9Z,12Z,15Z,18Z)-3-Hydroxytetracosapenta-6,9,12,15,18-enoyl-CoA, (6Z,9Z,12Z,15Z,18Z)-tetracosapentaenoyl-CoA, FAD.
(6Z,9Z,12Z,15Z,18Z)-3-Hydroxytetracosapenta-6,9,12,15,18-enoyl-CoA is used to produce (2E,6Z,9Z,12Z,15Z,18Z)-Tetracosahexa-2,6,9,12,15,18-enoyl-CoA, (6Z,9Z,12Z,15Z,18Z)-3-Oxotetracosapenta-6,9,12,15,18-enoyl-CoA.
(6Z,9Z,12Z,15Z,18Z)-3-Oxotetracosapenta-6,9,12,15,18-enoyl-CoA is used to produce (4Z,7Z,10Z,13Z,16Z)-docosapentaenoyl-CoA, (6Z,9Z,12Z,15Z,18Z)-3-Hydroxytetracosapenta-6,9,12,15,18-enoyl-CoA, acetyl-CoA.
ACAA1 controls production of (4Z,7Z,10Z,13Z,16Z)-docosapentaenoyl-CoA, (6Z,9Z,12Z,15Z,18Z)-3-Oxotetracosapenta-6,9,12,15,18-enoyl-CoA, (6Z,9Z,12Z,15Z,18Z,21Z)-3-oxotetracosahexaenoyl-CoA, acetyl-CoA, coenzyme A; (4Z,7Z,10Z,13Z,16Z,19Z)-docosahexaenoyl-CoA [PMID 8656081, 11734571].
ACOT2 controls production of coenzyme A, palmitoyl-CoA; hexadecanoic acid [PMID 10092594].
ACOT4 controls production of all-cis-5,8,11,14,17-icosapentaenoic acid, all-cis-docosa-4,7,10,13,16,19-hexaenoic acid, all-cis-icosa-8,11,14-trienoic acid, alpha-linolenic acid, arachidonic acid, coenzyme A, gamma-linolenic acid, linoleic acid, oleic acid.
ACOX3 controls production of FAD [PMID 1047780, 8973539, 10407780, 11135616, 11356167]; (2E,6Z,9Z,12Z,15Z,18Z)-Tetracosahexa-2,6,9,12,15,18-enoyl-CoA, (2E,6Z,9Z,12Z,15Z,18Z,21Z)-Tetracosahepta-2,6,9,12,15,18,21-enoyl-CoA, (6Z,9Z,12Z,15Z,18Z)-tetracosapentaenoyl-CoA, (6Z,9Z,12Z,15Z,18Z,21Z)-tetracosahexaenoyl-CoA.
Each of ACSL4, PPT1 controls production of coenzyme A, hexadecanoic acid, palmitoyl-CoA.
BAAT controls production of coenzyme A, hexadecanoic acid, icosanoic acid, octadecanoic acid, palmitoyl-CoA.
Each of ELOVL2, OXSM controls production of 3-Oxostearoyl-[acp], carboxyacetyl-[acyl-carrier protein], holo-[acyl-carrier protein], palmitoyl-CoA, palmitoyl-[acyl-carrier protein].
ELOVL6 controls production of 3-Oxostearoyl-[acp], 3-oxooctadecanoyl-CoA, carboxyacetyl-[acyl-carrier protein], coenzyme A, holo-[acyl-carrier protein], malonyl-CoA, palmitoyl-CoA, palmitoyl-[acyl-carrier protein].
FADS2 controls production of acceptor, alpha-Linolenoyl-CoA, hydrogen donor, linoleoyl-CoA; gamma-linolenoyl-CoA [PMID 8386433, 11988075, 12562861, 12713571]; (6Z,9Z,12Z,15Z)-octadecatetraenoyl-CoA [PMID 1346092, 8386433, 11988075, 12562861, 12713571, 19056654].
HACD1 controls production of (2E)-Octadecenoyl-[acp], 3-Hydroxyoctadecanoyl-[acp], 3-hydroxyoctadecanoyl-CoA, trans-2-octadecenoyl-CoA.
HADHA controls production of (2E,6Z,9Z,12Z,15Z,18Z)-Tetracosahexa-2,6,9,12,15,18-enoyl-CoA, (2E,6Z,9Z,12Z,15Z,18Z,21Z)-Tetracosahepta-2,6,9,12,15,18,21-enoyl-CoA, (6Z,9Z,12Z,15Z,18Z)-3-Hydroxytetracosapenta-6,9,12,15,18-enoyl-CoA, (6Z,9Z,12Z,15Z,18Z)-3-Oxotetracosapenta-6,9,12,15,18-enoyl-CoA, (6Z,9Z,12Z,15Z,18Z,21Z)-3-hydroxytetracosahexaenoyl-CoA, (6Z,9Z,12Z,15Z,18Z,21Z)-3-oxotetracosahexaenoyl-CoA.
HSD17B12 controls production of 3-Hydroxyoctadecanoyl-[acp], 3-Oxostearoyl-[acp], 3-oxooctadecanoyl-CoA; 3-hydroxyoctadecanoyl-CoA [PMID 8075637, 12482854].
SCD5 controls production of acceptor, ferrocytochrome b5, hydrogen donor, stearoyl-CoA; ferricytochrome b5, oleoyl-CoA [PMID 7909540, 10229681, 15610069, 15907797].
TECR controls production of (2E)-Octadecenoyl-[acp], stearoyl-CoA, trans-2-octadecenoyl-CoA.
Each of alpha-Linolenoyl-CoA, linoleoyl-CoA reacts with hydrogen donor.
acceptor reacts with (6Z,9Z,12Z,15Z)-octadecatetraenoyl-CoA, gamma-linolenoyl-CoA, oleoyl-CoA.
coenzyme A reacts with (6Z,9Z,12Z,15Z,18Z)-3-Oxotetracosapenta-6,9,12,15,18-enoyl-CoA, (6Z,9Z,12Z,15Z,18Z,21Z)-3-oxotetracosahexaenoyl-CoA, 3-oxooctadecanoyl-CoA, carbon dioxide, hexadecanoic acid.
acetyl-CoA reacts with (4Z,7Z,10Z,13Z,16Z)-docosapentaenoyl-CoA, (4Z,7Z,10Z,13Z,16Z,19Z)-docosahexaenoyl-CoA.
palmitoyl-CoA reacts with carboxyacetyl-[acyl-carrier protein], malonyl-CoA, palmitoyl-[acyl-carrier protein].
oleoyl-CoA reacts with ferricytochrome b5.
stearoyl-CoA reacts with ferrocytochrome b5, hydrogen donor.
FAD reacts with (6Z,9Z,12Z,15Z,18Z)-tetracosapentaenoyl-CoA, (6Z,9Z,12Z,15Z,18Z,21Z)-tetracosahexaenoyl-CoA.
carbon dioxide reacts with 3-Oxostearoyl-[acp], holo-[acyl-carrier protein] [PMID 4452359, 6137188, 7567999, 7834997, 8962082, 11750882]; 3-oxooctadecanoyl-CoA.
carboxyacetyl-[acyl-carrier protein] reacts with palmitoyl-[acyl-carrier protein] [PMID 4452359, 6137188, 7567999, 7834997, 8962082, 11750882].
holo-[acyl-carrier protein] reacts with 3-Oxostearoyl-[acp] [PMID 4452359, 6137188, 7567999, 7834997, 8962082, 11750882].

Genes (16): ACAA1, ACOT2, ACOT4, ACOX3, ACSL4, BAAT, ELOVL2, ELOVL6, FADS2, HACD1, HADHA, HSD17B12, OXSM, PPT1, SCD5, TECR
Small molecules (50): (2E)-Octadecenoyl-[acp]; (2E,6Z,9Z,12Z,15Z,18Z)-Tetracosahexa-2,6,9,12,15,18-enoyl-CoA; (2E,6Z,9Z,12Z,15Z,18Z,21Z)-Tetracosahepta-2,6,9,12,15,18,21-enoyl-CoA; (4Z,7Z,10Z,13Z,16Z)-docosapentaenoyl-CoA; (4Z,7Z,10Z,13Z,16Z,19Z)-docosahexaenoyl-CoA; (5Z,8Z,11Z,14Z,17Z)-icosapentaenoyl-CoA; (6Z,9Z,12Z,15Z)-octadecatetraenoyl-CoA; (6Z,9Z,12Z,15Z,18Z)-3-Hydroxytetracosapenta-6,9,12,15,18-enoyl-CoA; (6Z,9Z,12Z,15Z,18Z)-3-Oxotetracosapenta-6,9,12,15,18-enoyl-CoA; (6Z,9Z,12Z,15Z,18Z)-tetracosapentaenoyl-CoA; (6Z,9Z,12Z,15Z,18Z,21Z)-3-hydroxytetracosahexaenoyl-CoA; (6Z,9Z,12Z,15Z,18Z,21Z)-3-oxotetracosahexaenoyl-CoA; (6Z,9Z,12Z,15Z,18Z,21Z)-tetracosahexaenoyl-CoA; 3-Hydroxyoctadecanoyl-[acp]; 3-Oxostearoyl-[acp]; 3-hydroxyoctadecanoyl-CoA; 3-oxooctadecanoyl-CoA; FAD; acceptor; acetyl-CoA; all-cis-5,8,11,14,17-icosapentaenoic acid; all-cis-docosa-4,7,10,13,16,19-hexaenoic acid; all-cis-icosa-8,11,14-trienoic acid; all-cis-icosa-8,11,14-trienoyl-CoA; alpha-Linolenoyl-CoA; alpha-linolenic acid; arachidonic acid; arachidonoyl-CoA; carbon dioxide; carboxyacetyl-[acyl-carrier protein]; coenzyme A; ferricytochrome b5; ferrocytochrome b5; gamma-linolenic acid; gamma-linolenoyl-CoA; hexadecanoic acid; holo-[acyl-carrier protein]; hydrogen donor; icosanoic acid; icosanoyl-CoA; linoleic acid; linoleoyl-CoA; malonyl-CoA; octadecanoic acid; oleic acid; oleoyl-CoA; palmitoyl-CoA; palmitoyl-[acyl-carrier protein]; stearoyl-CoA; trans-2-octadecenoyl-CoA

Pathway: Biosynthesis of unsaturated fatty acids